Type: protein
Organism: Homo sapiens

Targets:
- [this protein] down-regulates Proliferation (phenotype) (indirect). PMID 26416890
- [this protein] up-regulates the activity of ASXL3 by binding. PMID 32669118
- [this protein] stabilizes KEAP1 by binding. PMID 35052618
- [this protein] increases the expression of CDKN2B by transcriptional regulation. PMID 26470845

Regulator: BAP1
Identifier: Q92560
Protein name: Ubiquitin carboxyl-terminal hydrolase BAP1